A human disease entry

## Genes
  (DIAR1) SLC26A3 (solute carrier family 26 member 3)
  (DIAR2/MVID1) MYO5B (myosin VB)
  (DIAR3) SPINT2 (serine peptidase inhibitor, Kunitz type 2)
  (DIAR4) NEUROG3 (neurogenin 3)
  (DIAR5) EPCAM (epithelial cell adhesion molecule)
  (DIAR6) GUCY2C (guanylate cyclase 2C)
  (DIAR7) DGAT1 (diacylglycerol O-acyltransferase 1)
  (DIAR8) SLC9A3 (solute carrier family 9 member A3)
  (DIAR9) WNT2B (Wnt family member 2B)
  (DIAR10) PLVAP (plasmalemma vesicle associated protein)
  (DIAR11) PERCC1 (proline and glutamate rich with coiled coil 1)
  (DIAR12/MVID2) STX3 (syntaxin 3)
  (DIAR13) ACSL5 (acyl-CoA synthetase long chain family member 5)
  (DIAR14) GRWD1 (glutamate rich WD repeat containing 1)
  (DIAR15) MYO1A (myosin IA)

## Pathways
  Mineral absorption (hsa04978)

## Networks
  Cytoskeleton in neurons (nt06541)

Name of this disease: Congenital diarrhea
KEGG disease H01174
Category: Digestive system disease

Congenital diarrheas are a group of rare chronic enteropathies characterized by a heterogeneous etiology. In the first weeks of life, patients usually present with severe diarrhea that within a few hours leads to a life-threatening condition secondary to massive dehydration and metabolic acidosis.

## Subgroups
  Congenital chloride diarrhea (DIAR1)
  Microvillus inclusion disease (MVID)
  Congenital sodium diarrhea (DIAR3)
  Congenital malabsorptive diarrhea (DIAR4)
  Congenital tufting enteropathy (DIAR5)

## Classification
  Human diseases in ICD-11 classification > 19 Certain conditions originating in the perinatal period > Digestive system disorders of fetus or newborn > KB8C  Noninfectious neonatal diarrhoea
  Pathway-based classification of diseases > Cellular process > nt06541  Cytoskeleton in neurons

## Cross-references
  ICD-11: KB8C
  MeSH: C536210 C537470 C562576
  OMIM: 214700 251850 270420 610370 613217 614616 615863 616868 618168 618183 618662 619445 620357 621160 621179

## References
  Berni Canani R et al. Congenital diarrheal disorders: improved understanding of gene defects is leading to advances in intestinal physiology and clinical management. J Pediatr Gastroenterol Nutr 50:360-6 (2010) doi:10.1097/MPG.0b013e3181d135ef
  Chen CP et al. Microvillus inclusion disease: prenatal ultrasound findings, molecular diagnosis and genetic counseling of congenital diarrhea. Taiwan J Obstet Gynecol 49:487-94 (2010) PMID:21199752 [DIAR1-5]
  Fiskerstrand T et al. Familial diarrhea syndrome caused by an activating GUCY2C mutation. N Engl J Med 366:1586-95 (2012) PMID:22436048 [DIAR6]
  Haas JT et al. DGAT1 mutation is linked to a congenital diarrheal disorder. J Clin Invest 122:4680-4 (2012) PMID:23114594 [DIAR7]
  Janecke AR et al. Reduced sodium/proton exchanger NHE3 activity causes congenital sodium diarrhea. Hum Mol Genet 24:6614-23 (2015) PMID:26358773 [DIAR8]
  O'Connell AE et al. Neonatal-Onset Chronic Diarrhea Caused by Homozygous Nonsense WNT2B Mutations. Am J Hum Genet 103:131-137 (2018) PMID:29909964 [DIAR9]
  Elkadri A et al. Mutations in Plasmalemma Vesicle Associated Protein Result in Sieving Protein-Losing Enteropathy Characterized by Hypoproteinemia, Hypoalbuminemia, and Hypertriglyceridemia. Cell Mol Gastroenterol Hepatol 1:381-394.e7 (2015) PMID:26207260 [DIAR10]
  Oz-Levi D et al. Noncoding deletions reveal a gene that is critical for intestinal function. Nature 571:107-111 (2019) PMID:31217582 [DIAR11]
  Wiegerinck CL et al. Loss of syntaxin 3 causes variant microvillus inclusion disease. Gastroenterology 147:65-68.e10 (2014) PMID:24726755 [DIAR12]
  Al-Thihli K et al. Deficiency of acyl-CoA synthetase 5 is associated with a severe and treatable failure to thrive of neonatal onset. Clin Genet 99:376-383 (2021) PMID:33191500 [DIAR13]
  Gaibee Z et al. The Genetic Architecture of Congenital Diarrhea and Enteropathy. N Engl J Med 392:1297-1309 (2025) PMID:40174224 [DIAR14 DIAR15]
